Eosinophilic gastrointestinal disorder
KEGG disease H01782
Category: Immune system disease

Eosinophilic gastrointestinal disorder (EGID) is a disorder characterised by eosinophilic infiltration of the gastrointestinal tract. The most common form of EGID is Eosinophilic Esophagitis (EoE). Other forms of EGID include eosinophilic gastritis, eosinophilic enteritis, eosinophilic colitis and eosinophilic gastroenteritis (EGE). While these disorders are less frequent than EoE, their pathogenesis and treatment are probably similar. Clinically, patients with EGID often present with dysphagia, vomiting or abdominal pain. While the etiology remains unclear, there is a well documented association of atopy with EGID. Clinical studies in children and adults have demonstrated an association with food allergy.

Classification
* Human diseases in ICD-11 classification > 04 Diseases of the immune system > Allergic or hypersensitivity conditions > 4A83  Allergic or hypersensitivity disorders involving the gastrointestinal tract

Comment
* See also H01361 Eosinophilic esophagitis.

Cross-references
* ICD-11: 4A83.Y
* MeSH: D057765 C535952
* OMIM: 610247 613412

References
* Prussin C. Eosinophilic gastroenteritis and related eosinophilic disorders. Gastroenterol Clin North Am 43:317-27 (2014) doi:10.1016/j.gtc.2014.02.013
* Jawairia M et al. Eosinophilic gastrointestinal diseases: review and update. ISRN Gastroenterol 2012:463689 (2012) doi:10.5402/2012/463689
* Lim DN et al. Eosinophilic gastrointestinal disorder in coeliac disease: a case report and review. Case Rep Gastrointest Med 2012:124275 (2012) doi:10.1155/2012/124275
